Category: Adult skin
Organism: Homo sapiens
Source: UniProt tissue, tissue

Members (4):
ALOX12B, ASCL4, CHST7, PRRX2